Pathway figure: MicroRNAs regulate lipid metabolism in atherogenesis
Paper: MicroRNAs regulate lipid metabolism in atherogenesis. Katey J. Rayner, et al. Thromb Haemost. ;107(4):642-647. PMC3618663, F2
Candidate Homo sapiens genes, from OCR of the figure and alias matching: APOE, LARGE1, APOA1, ALB, CLU, SCARB1, APOA2, ABCA1

Caption: Inhibition of miR-33 in the liver increases the expression of ABCA1, which in turn enhances HDL biogenesis and the reverse cholesterol transport pathway. Anti-sense oligonucleotides targeting miR-33 can also reach plaque macrophages, to increase expression of ABCA1, which promotes cholesterol efflux from these lesional cells. The increase in HDL biogenesis combined with increased cholesterol efflux from macrophages enhances reverse cholesterol transport to the liver for uptake by SR-BI and excretion. These combined effects of anti-miR-33 treatment have been shown to lead to a reduction in atherosclerotic plaque burden. In addition to changes in ABCA1, anti-miR-33 causes derepression of miR-33 target genes involved in fatty acid oxidation and downregulates the expression of genes involved in fatty acid synthesis via repression of SREBP-1. By increasing fatty acid oxidation and decreasing fatty acid synthesis, anti-miR-33 leads to decreased triglyceride production by the liver.
